Possible Homo sapiens genes, matched automatically to the figure's text: PIK3R1, IGF1, HGF, CCND1, BCL2, TNC, TEK, RELA, PRL, PIK3CB, PIK3CA, OSM, NTRK2, NTRK1, MAP2K1, LPAR1, LAMB1, IRS1, INSR, INS, IKBKG, HSP90B1, TIMP2, GHR, FN1, FGF8, FGF7, FGF21, ERBB3, EIF4EBP1, EGFR, EGF, CSF3, CDKN1A

Caption: Modulation of PI3K/Akt/NF-κB pathway by hASC-EVs. A Schematic representation of PI3K/Akt pathway and its role in OA progression. B Heatmap of differentially expressed proteins following hASC-EV treatment (5 × 107 p/mL), showing distinct patterns of downregulated and upregulated proteins associated with inflammatory signaling and chondroprotective pathways
Paper: Extracellular vesicles from human adipose-derived stem cells relieve pain and inflammation in a rat model of knee osteoarthritis. Woo Sung Kim, et al. Stem Cell Res Ther. 2026;17(NA). PMC13005340, F4
Pathway figure: PI3K/Akt/NFKB pathway by hASC-EVs
